Regulator: bexarotene
Type: chemical
Organism: Homo sapiens
Identifier: CHEBI:50859

Targets:
- bexarotene (chemical) up-regulates the activity of RXR (protein family) by chemical activation. PMID 17483357
- bexarotene (chemical) up-regulates the activity of RXRA by chemical activation. PMID 17483357
- bexarotene (chemical) up-regulates the activity of RXRB by chemical activation. PMID 17483357
- bexarotene (chemical) up-regulates the activity of RXRG by chemical activation. PMID 17483357